Inhibitory targeting cGAS-STING-TBK1 axis: Emerging strategies for autoimmune diseases therapy
Inhibitory targeting cGAS-STING-TBK1 axis: Emerging strategies for autoimmune diseases therapy. Min Zhang, et al. Front Immunol. 2022;13:954129. PMC9511411, F5

STING in monogenic autoinflammatory syndromes (A) Inactivation of TREX1, RNaseH2 and SAMHD1 leads to abnormal accumulation of dsDNA in normal cells, which over-activate the cGAS-STING signaling pathway, upregulates the expression of IFNs and pro-inflammatory cytokines, and ultimately triggers AGS; (B) Mutations in STING in the connector helix loop (N154S, V155M, and V147L) and the polymerization interface (G207E, R281Q, R284G, and R284S) lead to structural activation of STING, upregulating the expression of IFNs and pro-inflammatory cytokines, and ultimately causing SAVI; (C) Missense mutations in the structural domain of COPA WD40 impair endoplasmic reticulum binding and target protein sequencing, leading to structural activation of STING, upregulating the expression of IFNs and pro-inflammatory cytokines, and ultimately causing COPA syndrome.

Possible Homo sapiens genes, matched automatically to the figure's text: TREX1, SAMHD1, COPA
